EYA3 (EYA transcriptional coactivator and phosphatase 3)
Homo sapiens, PhosphoSitePlus regulatory sites

Protein type: EC 3.1.3.48; PHOSPHATASE; Protein phosphatase, tyrosine (non-receptor)
UniProt: Q99504

Modified sites with a known effect (3):
- Y77 phosphorylation: QMYSAKPyAHILSVP | process: cell growth, altered | PMID 31847183
- Y96 phosphorylation: AYPGQTQyQTLQQTQ | process: cell growth, altered | PMID 31847183
- Y237 phosphorylation: TTLAATTyQSEKPSV | process: cell growth, altered | PMID 31847183
